Caption: The biosynthetic pathway of myo-inositol and its methylated derivatives. The biosynthetic pathway of myo-inositol and its methylated derivatives. IMT—myo-inositol O-methyltransferase, SAM—S-adenosylmethionine, SAH—S-adenosylhomocysteine [].
Paper: The Healing-Promoting Properties of Selected Cyclitols—A Review. Agnieszka Owczarczyk-Saczonek, et al. Nutrients. 2018 Dec;10(12):1891. PMC6316775, F2
Pathway figure: The biosynthetic pathway of myo-inositol and its methylated derivatives
